A drug group

Class:
* Blood modifier agent
* DG01950  Antithrombotic agent

Name of this drug group: Heparin anticoagulant
KEGG drug group DG01709

Members:
* Heparin
* D07510  Adomiparin (USAN); Semuloparin (USAN); Heparin (BAN)
* D02112  Heparin sodium (JP19/USP/INN); Parnaparin sodium (INN)  <JP/US>
* D04427  Heparin calcium (JP19); Nadroparin calcium (INN)  <JP>
* D03674  Enoxaparin sodium (JAN/USP/INN)  <JP/US>
* D04977  Parnaparin sodium (JP19)  <JP>
* D02980  Adomiparin sodium (USAN); Ardeparin sodium (USAN/INN); Semuloparin sodium (USAN/INN)
* D03337  Reviparin sodium (JAN)
* D03353  Dalteparin sodium (JAN/USP/INN)  <JP/US>
* D03673  Deligoparin sodium (USAN/INN)
* D06398  Tinzaparin sodium (USAN)
* Antithrombin
* D06571  Antithrombin III human (USP); Antithrombin III (INN)
* D08795  Human antithrombin III, freeze-dried concentrated  <JP>
* D08858  Antithrombin alfa (INN/USAN)
* D10684  Antithrombin gamma (INN); Antithrombin gamma (genetical recombination) (JAN)  <JP>
* D03644  Danaparoid sodium (JAN/USAN)
* D08547  Sulodexide (INN)
* D04799  Heparinoid (JAN)  <JP>
* D08536  Suleparoid
